Organism: Listeria monocytogenes serotype 4b (strain F2365)

Sub-pathway: L-glutamate 5-semialdehyde from L-glutamate
Step 1 of 2: Glutamate 5-kinase, gene proB (LMOf2365_1277), UniProt Q720G2, EC 2.7.2.11
  L-glutamate + ATP = L-glutamyl 5-phosphate + ADP [RHEA:14877]
  Location: Cytoplasm
  Function: Catalyzes the transfer of a phosphate group to glutamate to form L-glutamate 5-phosphate.
  Evidence for the pathway: by sequence model
Step 2 of 2: Gamma-glutamyl phosphate reductase, gene proA (LMOf2365_1276), UniProt Q720G3, EC 1.2.1.41
  L-glutamate 5-semialdehyde + phosphate + NADP(+) = L-glutamyl 5-phosphate + NADPH + H(+) [RHEA:19541]
  Location: Cytoplasm
  Function: Catalyzes the NADPH-dependent reduction of L-glutamate 5-phosphate into L-glutamate 5-semialdehyde and phosphate. The product spontaneously undergoes cyclization to form 1-pyrroline-5-carboxylate.
  Evidence for the pathway: by sequence model

Pathway: L-proline biosynthesis (amino-acid biosynthesis) in Listeria monocytogenes serotype 4b (strain F2365).
